UREA CYCLE in an organism that the file does not name
Subsystem of Published model iMP429_fixed, a genome-scale metabolic model of an organism that the file does not name. It holds 1 reaction and 7 genes.
The model file names no subsystems; reactions are grouped by the subsystem or pathway that their identifiers have in BiGG, VMH, KEGG or MetaCyc, so a group may be only a fragment of its pathway.

1. urease, EC 3.5.1.5
   H2O + 2 H+ + Urea → CO2 + 2 Ammonium  (cytosol)
   Genes: stu0281 and stu0282 and stu0283 and stu0284 and stu0285 and stu0286 and stu0287